superpathway of CMP-sialic acids biosynthesis (MetaCyc pathway)

20 reactions in ModelSEED biochemistry, ordered through shared intermediates.

1. ATP + D-Mannose <=> ADP + H+ + D-mannose-6-phosphate
  ATP:D-mannose 6-phosphotransferase, rxn00975; EC 2.7.1.1, 2.7.1.7; dG'0 -3.3 +/- 0.3 kcal/mol (openTECR)
2. Phosphoenolpyruvate + 5 H+ + D-mannose-6-phosphate => Phosphate + 2-keto-3-deoxy-D-glycero-D-galacto-nononate-9-phosphate
  RXN-9991.c, rxn25966
3. H2O + 2-keto-3-deoxy-D-glycero-D-galacto-nononate-9-phosphate => Phosphate + 2-keto-3-deoxy-D-glycero-D-galacto-nononate
  RXN-9992.c, rxn25967; EC 3.1.3.103; dG'0 -2.9 +/- 0.3 kcal/mol (eQuilibrator)
4. CTP + 2-keto-3-deoxy-D-glycero-D-galacto-nononate => PPi + CMP-2-keto-3-deoxy-D-glycero-D-galacto-nononate
  RXN-9993.c, rxn25968; EC 2.7.7.92
5. ATP + N-Acetyl-D-mannosamine <=> ADP + H+ + N-Acetylmannosamine 6-phosphate
  ATP:N-acyl-D-mannosamine 6-phosphotransferase, rxn01951; EC 2.7.1.60
6. H2O + Phosphoenolpyruvate + N-Acetylmannosamine 6-phosphate => Phosphate + N-Acetylneuraminate 9-phosphate
  phosphoenolpyruvate:N-acetyl-D-mannosamine-6-phosphate C-(1-carboxyvinyl)transferase (phosphate-hydrolysing, 2-carboxy-2-oxoethyl-forming), rxn03064; EC 2.5.1.56, 2.5.1.57
7. H2O + N-Acetylneuraminate 9-phosphate => Phosphate + N-Acetyl-beta-neuraminate
  N-Acetylneuraminate 9-phosphate phosphohydrolase, rxn15257; EC 3.1.3.29; dG'0 -2.9 +/- 0.3 kcal/mol (eQuilibrator)
8. CTP + N-Acetyl-beta-neuraminate => PPi + CMP-N-acetylneuraminate
  CTP:N-acetylneuraminate cytidylyltransferase, rxn15146; EC 2.7.7.43
9. O2 + 2 H+ + CMP-N-acetylneuraminate + 2 FERROCYTOCHROME-B5 <=> H2O + CMP-NeuNGc + 2 FERRICYTOCHROME-B5
  CMP-Neu5Ac hydroxylase, rxn17117; EC 1.14.18.2
10. H2O + Phosphoenolpyruvate + N-Acetyl-D-mannosamine => Phosphate + N-Acetyl-beta-neuraminate
  phosphoenolpyruvate:N-acetyl-D-mannosamine C-(1-carboxyvinyl)transferase (phosphate-hydrolysing, 2-carboxy-2-oxoethyl-forming), rxn15255; EC 2.5.1.56; dG'0 -14.9 +/- 0.3 kcal/mol (eQuilibrator)
11. ATP + MANNOSE <=> ADP + H+ + D-mannose-6-phosphate
  mannokinase, rxn20176; EC 2.7.1.7; dG'0 -5.4 +/- 0.5 kcal/mol (eQuilibrator)
12. H2O + Phosphoenolpyruvate + D-mannose-6-phosphate => Phosphate + 2-keto-3-deoxy-D-glycero-D-galacto-nononate-9-phosphate
  unnamed reaction, rxn44347; EC 2.5.1.132; dG'0 -14.6 +/- 0.6 kcal/mol (eQuilibrator)
13. H2O + UDP-N-acetylglucosamine => UDP + H+ + N-acetyl-beta-D-mannosamine
  RXN-9987.c, rxn25962; EC 5.1.3.14
14. H2O + Phosphoenolpyruvate + N-acetyl-beta-D-mannosamine => Phosphate + Neu5Ac
  N-acetylneuraminate pyruvate-lyase (pyruvate-phosphorylating), rxn20230; EC 2.5.1.56; dG'0 -14.3 +/- 0.3 kcal/mol (eQuilibrator)
15. H2O + UDP-N-acetylglucosamine => UDP + H+ + N-acetyl-alphaD-mannosamine
  UDP-N-acetylglucosamine 2-epimerase (ambiguous), rxn45082; EC 3.2.1.183
16. Acetyl-CoA + UDP-N-acetylglucosamine <=> CoA + 4-O-acetyl-UDP-N-acetylglucosamine
  UDP-N-acetyl-D-glucosamine O-acetyl transferase, rxn45164
17. H2O + 4-O-acetyl-UDP-N-acetylglucosamine => UDP + H+ + 4-O-acetyl-N-acetylmannosamine
  4-O-acetyl-UDP-N-acetylglucosamine 2-epimerase (hydrolyzing), rxn46780; dG'0 -5.2 +/- 0.4 kcal/mol (eQuilibrator)
18. H2O + Phosphoenolpyruvate + 4-O-acetyl-N-acetylmannosamine => Phosphate + N-Acetyl-7-O-acetylneuraminate
  unnamed reaction, rxn42292; dG'0 -15.1 +/- 0.4 kcal/mol (eQuilibrator)
19. CTP + N-Acetyl-7-O-acetylneuraminate => PPi + CMP-7-O-acetyl-N-acetyl-beta-neuraminate
  CMP-7-O-acetyl-N-acetylneuraminic acid synthase, rxn44095
20. ATP + N-acetyl-beta-D-mannosamine <=> ADP + H+ + N-Acetylmannosamine 6-phosphate
  NANK-RXN.c, rxn20272; EC 2.7.1.60; dG'0 -1.9 +/- 0.8 kcal/mol (eQuilibrator)

Classes: CMP-sugar Biosynthesis; Sugar Nucleotide Biosynthesis; Sugar Biosynthesis; Carbohydrate Biosynthesis

Contains: CMP-2-keto-3-deoxy-D-glycero-D-galacto-nononate biosynthesis; CMP-N-acetyl-7-O-acetylneuraminate biosynthesis; CMP-N-acetylneuraminate biosynthesis I (eukaryotes); CMP-N-acetylneuraminate biosynthesis II (bacteria); CMP-N-glycoloylneuraminate biosynthesis